MNXR180596: JM_Cre_747

Reaction: CTP [side 1] + ADP [side 2] = CTP [side 2] + ADP [side 1]
Mass and charge balanced. Transport between compartments.
Compounds:
- CTP (MNXM1103718; chebi:37563), C9H12N3O14P3, charge -4, SMILES NC1=NC(=O)N([C@@H]2O[C@H](COP(=O)([O-])OP(=O)([O-])OP(=O)([O-])[O-])[C@@H](O)[C@H]2O)C=C1
- ADP (MNXM40333; chebi:456216), C10H12N5O10P2, charge -3, SMILES NC1=NC=NC2=C1N=CN2[C@@H]1O[C@H](COP(=O)([O-])OP(=O)([O-])[O-])[C@@H](O)[C@H]1O

The same reaction in each source database:
- ModelSEED rxn34165 (JM_Cre_747): ADP [inside] + CTP [outside] = ADP [outside] + CTP [inside]
- ModelSEED rxn34166 (JM_Cre_749): ADP [inside] + CTP [outside] = ADP [outside] + CTP [inside]
